DAGLB (diacylglycerol lipase, beta)
Signalling relations curated in SPIKE. Organism: Homo sapiens.

Interacts with: PISD (Y2H) [PMID 16169070]